# RNase E specificity factor CsrD
KEGG ortholog K18765
Symbol: csrD

Functional classification:
  KEGG Orthology (KO) > Brite Hierarchies > Protein families: genetic information processing > Messenger RNA biogenesis
  Messenger RNA biogenesis > Prokaryotic type > Bacterial mRNA degradation factors > Other RNA degradation factors > Others

Genes in model organisms:
  Escherichia coli K-12 MG1655: csrD

Cross-references:
  COG: COG2199 COG2200

References:
  Suzuki K et al. Identification of a novel regulatory protein (CsrD) that targets the global regulatory RNAs CsrB and CsrC for degradation by RNase E. Genes Dev 20:2605-17 (2006) PMID:16980588
